MNXR119601: 3-acetyloctanal synthase

Reaction: CO2 (MNXM13) + an n-acetyl-(n-2)-oxo-compound (MNXM148918) = a trans-2-enoyl group (MNXM148898) + H(+) (MNXM1) + pyruvate (MNXM23)
Mass and charge balanced.
Compounds:
- CO2 (MNXM13; chebi:16526), CO2, charge 0, SMILES O=C=O
- an n-acetyl-(n-2)-oxo-compound (MNXM148918; metacycM:n-Acetyl-n-2-keto-compounds), C5H6O2*2, charge 0, SMILES [*]C(=O)C[C@H]([*])C(C)=O
- a trans-2-enoyl group (MNXM148898; chebi:76999), C3H2O*2, charge 0, SMILES [*]/C=C/C([*])=O
- H(+) (MNXM1; mnx:PROTON), H, charge 1, SMILES [H+]
- pyruvate (MNXM23; chebi:15361), C3H3O3, charge -1, SMILES CC(=O)C(=O)[O-]
EC numbers: 2.2.1.12 (3-acetyloctanal synthase)

The same reaction in each source database:
- MetaCyc RXN-15767: pyruvate + an alpha,beta-unsaturated carbonyl compound + H+ = CO2 + an n-acetyl-(n-2)-oxo-compound
